Regulon: ManR regulon
Species: Bacteroides thetaiotaomicron VPI-5482
Database: RegPrecise 3
Biological process: Mannose utilization; Mannosides utilization
Effector: Mannose
Regulator family: GntR/Others
Regulator locus tag: BT2103
Regulog: ManR - Bacteroidaceae
Regulator type: Transcription factor
Regulation mode: repressor
Size: 11 genes in 3 operons
Method: comparative genomics reconstruction; positions are relative to the first gene's start codon

Regulated operons:
- susC_Man-1-susD_Man-1-BT2109-BT2110-manA-GH43-GH38. Site: CAATATGTATATACATATAG at -148 (score 5.9). Genes: susC_Man-1 (BT2107): TonB-dependent outer membrane transporter of mannan oligomers; susD_Man-1 (BT2108): Outer membrane polysaccharide binding protein for mannan oligomers; BT2109: Galactose-binding domain-like; BT2110: hypothetical protein; manA (BT2111): putative alpha-1,2-mannosidase; GH43 (BT2112): Glycosyl hydrolases family 43; GH38 (BT2113): Glycosyl hydrolases family 38, putative Alpha-mannosidase.
- pmi-manK-manA-manP. Site: TTATATGTTCAGACATACTA at -41 (score 5.8). Genes: pmi-manK (BT2104): Mannose-6-phosphate isomerase (EC 5.3.1.8) / predicted mannose kinase, ROK family; manA (BT2105): putative alpha-1,2-mannosidase; manP (BT2106): Predicted mannose transporter, FucP family.
- manR. Site: TAGTATGTCTGAACATATAA at -108 (score 5.8). Genes: manR (BT2103): Predicted transcriptional regulator of Mannose utilization, GntR family.
